Enzyme: PknA
Species: Mycobacterium tuberculosis
Database: iPTMnet
Note: the organism is that of the substrates

Substrates (phosphorylation sites) (2):
- pstP (phosphoserine/threonine phosphatase PstP): T137 (UniProt); T174 (UniProt); PMID 21423706
- ptpA (protein-tyrosine-phosphatase): T45 (UniProt); PMID 25535696
